Organism: Escherichia coli K-12 MG1655
Source: CoryneRegNet 7

Activated targets (6):
Operon starting at b0347
  - mhpB (b0348), 3-carboxyethylcatechol 2,3-dioxygenase: experimental (RegulonDB)
  - mhpE (b0352), 4-hydroxy-2-oxovalerate aldolase: experimental (RegulonDB)
  - mhpD (b0350), 2-hydroxypentadienoate hydratase: experimental (RegulonDB)
  - mhpA (b0347), 3-(3-hydroxyphenyl)propanoate hydroxylase: site GTGCACCTGGTGCAC, experimental (RegulonDB)
  - mhpF (b0351), acetaldehyde dehydrogenase (acetylating) MhpF: experimental (RegulonDB)
  - mhpC (b0349), 2-hydroxy-6-ketonona-2,4-dienedioate hydrolase: experimental (RegulonDB)

Regulon: mhpR regulon
Regulator gene: b0346, DNA-binding transcriptional activator MhpR
